Decrease, 20-hydroxyecdysone leads to Decrease, knickkopf gene
Key event relationship 2752, AOP-Wiki
Upstream event: Decrease, 20-hydroxyecdysone
Downstream event: Decrease, knickkopf gene

Part of:
- Knickkopf leading to mortality (AOP 467)